Source: MetaCyc pathway diagram

Processes:
1. O2 + ent-kaur-16-en-19-oate + 2 H+ + NADPH => NADP+ + H2O + steviol
   catalysed by: ent-kaurenoic acid NADPH:oxygen oxidoreductase

This is the pathway steviol biosynthesis

Identifier: PWY-7070
